Organism: Bordetella bronchiseptica (strain ATCC BAA-588 / NCTC 13252 / RB50) (Alcaligenes bronchisepticus)

Member: 7-cyano-7-deazaguanine synthase, gene queC (BB0421), UniProt Q7WQB2, EC 6.3.4.20
  7-carboxy-7-carbaguanine + NH4(+) + 2 ATP => 7-cyano-7-carbaguanine + 2 AMP + 2 diphosphate + 2 H(+) [RHEA:27982]
  7-carboxy-7-carbaguanine + ATP + H(+) => 7-carboxyadenylyl-7-carbaguanine + diphosphate [RHEA:85175]
  7-carboxyadenylyl-7-carbaguanine + NH4(+) => 7-amido-7-carbaguanine + AMP + 2 H(+) [RHEA:85179]
  7-amido-7-carbaguanine + ATP => 7-iminomethyladenylyl-7-carbaguanine + diphosphate [RHEA:85183]
  7-iminomethyladenylyl-7-carbaguanine => 7-cyano-7-carbaguanine + AMP + H(+) [RHEA:85187]
  Cofactors: Zn(2+)
  Function: Catalyzes the ATP-dependent conversion of 7-carboxy-7-deazaguanine (CDG) to 7-cyano-7-deazaguanine (preQ(0)).
  Evidence for the pathway: by sequence model

Pathway: 7-cyano-7-deazaguanine biosynthesis (purine metabolism) in Bordetella bronchiseptica (strain ATCC BAA-588 / NCTC 13252 / RB50) (Alcaligenes bronchisepticus).
